MNXR195192: laccase

Reaction: O2 + enterobactin = Acceptor + 2 H2O
Not balanced or not checked.
EC numbers: 1.10.3.2 (laccase)

The same reaction in each source database:
- SABIO-RK 15808: O2 + Enterochelin = 2 H2O + Oxidized donor
